# FH deficiency
KEGG variant 2271v1, Homo sapiens
Type: Loss of function
Gene: FH  fumarate hydratase

## Variations
- mutations; OmimVar: 136850

## Networks
- Citrate cycle and pyruvate metabolism (nt06031)

## Diseases
- Fumarase deficiency (H02004)

## References
- Bourgeron T et al. Mutation of the fumarase gene in two siblings with progressive encephalopathy and fumarase deficiency. J Clin Invest 93:2514-8 (1994) PMID:8200987
